Subunit: STC2
Organism: Homo sapiens

Complexes listed under this subunit:
- STC2, PAPPA x2 [PDB; PDB:7y5q, PDB:8a7e, PDB:8hgh, PDB:8a7d]